# yjgC to yjgD operon

Organism: Bacillus subtilis 168
Source: SubtiWiki

Genes in order:
1. yjgC
2. yjgD
